Regulation of intracellular Stat3 signalling
Stat3: linking inflammation to epithelial cancer - more than a "gut" feeling?. Andrew Jarnicki, et al. Cell Div. 2010;5:14-14. PMC2887830, Figure 2

Regulation of intracellular Stat3 signalling. Stat3 signalling is induced by various kinases (green) in a phosphorylation dependent manner (green arrows), and counteracted by several regulatory proteins (red). For instance, Stat3 activation occurs in response to gp130 homodimerization following binding of IL6 or IL11 (blue) to their specific transmembrane receptor α-subunits (white) []. Phosphorylation of four membrane distal tyrosine (Y, black) residues by constitutively associated JAK-family tyrosine kinases (TK) is sufficient to enable src-homology domain (SH)-2 mediated binding of STAT3 and, to a lesser extent, of STAT1. Once tyrosine phosphorylated, STAT1/3 form homo- and heterodimers, which translocate and trans-activate target genes, including the negative regulator SOCS3. STAT3 can also be phosphorylated by certain cytosolic TKs and receptor TK. Meanwhile, serine threonine kinases (STK) mediate serine-phosphorylation that maximizes the transcriptional activity of STAT3 and enables its mitochondrial targeting. Gp130 also engages the Ras/ERK pathway through binding of the tyrosine phosphatase SHP2 to the membrane proximal phospho-YxxV consensus sequence (red, where V is valine and × any amino acid). This phosphor-tyrosine also provides the binding site for SOCS3 to mediate proteasomal degradation of ligand-occupied receptor complexes. Gp130 signaling is also attenuated by the Y-phosphatase activity of SHP2, while cytoplasmic PIAS3 protein sequesters Y-phosphorylated STAT3 from homodimerization, nuclear translocation and target gene activation. Representative examples of different types of bona-fide Stat3 target genes are listed [].

Possible Homo sapiens genes, matched automatically to the figure's text: SOCS3, STAT3, MMP2, MMP9, ICAM1, CCND1, HIF1A, FGF2, IL6, IL11, TWIST1, CXCL12, IL10, MT-CO2
